8-Oxo-dGDP
KEGG compound C20176
Also called: 8-Oxo-7,8-dihydro-2'-deoxyguanosine 5'-diphosphate

## Properties
* Formula: C10H15N5O11P2
* Exact mass: 443.0243
* Mol weight: 443.20

## Reactions
* 8-Oxo-dGDP + H2O <=> 8-Oxo-dGMP + Orthophosphate (R09877, EC 3.6.1.58)
* 8-Oxo-dGTP + H2O <=> 8-Oxo-dGDP + Orthophosphate (R12533, EC 3.6.1.69)

## Cross-references
* PubChem: 163311919
* PDB-CCD: 8GD[PDBj]
